niraparib
Type: synthetic organic, approved drug

Targets:
1. poly(ADP-ribose) polymerase 1 [PARP1] (inhibitor, inhibition; pIC50 8.4; human; PMID 19873981)
2. poly(ADP-ribose) polymerase 2 [PARP2] (inhibitor, binding; pIC50 8.7; human; PMID 19873981)